RPS19: innate immunity interactions
Curated in InnateDB. Organism: Homo sapiens.

- APP physically associates with RPS19 (physical association). protein array, PMID 21832049
- RNF2 (RING1B) physically associates with RPS19 (physical association). anti bait coimmunoprecipitation, epithelial cell, prostate gland, PMID 24457600